Organism: Pseudomonas aeruginosa PAO1
Location: Cytoplasmic Membrane
General function: phosphorylation, signal transduction
Specific function: transferase activity, transferring phosphorus-containing groups, signal transducer activity, phosphorelay sensor kinase activity, phosphorelay response regulator activity

Protein: AauS (aauS, PA1336)